A KEGG ortholog group

Reactions catalysed
  ATP + 1-Phosphatidyl-D-myo-inositol <=> ADP + 1-Phosphatidyl-1D-myo-inositol 3-phosphate (R03362)
  ATP + 1-Phosphatidyl-1D-myo-inositol 4-phosphate <=> ADP + 1-Phosphatidyl-1D-myo-inositol 3,4-bisphosphate (R05795)

Pathways
  Inositol phosphate metabolism (map00562)
  Metabolic pathways (map01100)
  Phosphatidylinositol signaling system (map04070)
  Salmonella infection (map05132)

Diseases
  Oculoskeletodental syndrome (H02595)

Functional classification
  Enzymes > 2. Transferases > 2.7  Transferring phosphorus-containing groups > 2.7.1  Phosphotransferases with an alcohol group as acceptor > 2.7.1.154  this ortholog

This ortholog is phosphatidylinositol-4-phosphate 3-kinase.
KEGG ortholog K00923
Symbol: PIK3C2
EC: 2.7.1.154

Genes in model organisms
  Homo sapiens (human): PIK3C2A, PIK3C2B, PIK3C2G
  Mus musculus (house mouse): Pik3c2a, Pik3c2g, Pik3c2b
  Drosophila melanogaster (fruit fly): Pi3K68D
  Caenorhabditis elegans (nematode): piki-1
  Rattus norvegicus (rat): Pik3c2g, Pik3c2b, Pik3c2a
  Danio rerio (zebrafish): pik3c2g, pik3c2b, pik3c2a

Cross-references
  GO: 0035005

References
  Domin J et al. Cloning of a human phosphoinositide 3-kinase with a C2 domain that displays reduced sensitivity to the inhibitor wortmannin. Biochem J 326 ( Pt 1):139-47 (1997) PMID:9337861
